Reaction: cobalt-precorrin-6B:NAD+ oxidoreductase
KEGG reaction R05812

Equation:
Cobalt-precorrin 6 + NADH + H+ <=> Cobalt-dihydro-precorrin 6 + NAD+

Compounds:
  NAD+ (C00003, C21H28N7O14P2)
  NADH (C00004, C21H29N7O14P2)
  H+ (C00080, H)
  Cobalt-precorrin 6 (C11542, C44H53CoN4O16)
  Cobalt-dihydro-precorrin 6 (C11543, C44H55CoN4O16)

Substrate-product pairs:
  NAD+ / NADH (RC00001)
  Cobalt-precorrin 6 / Cobalt-dihydro-precorrin 6 (RC01280)

Pathways:
  Porphyrin metabolism (map00860)
  Metabolic pathways (map01100)
  Biosynthesis of cofactors (map01240)

Modules:
  Cobalamin biosynthesis, anaerobic, uroporphyrinogen III => sirohydrochlorin => cobyrinate a,c-diamide (M00924)

Enzymes:
  cobalt-precorrin-6A reductase (EC 1.3.1.106)

Orthologs:
  precorrin-6A/cobalt-precorrin-6A reductase (cobK-cbiJ, K05895)

Cross-references:
  RHEA: 15628
